Automatic matches of the figure's words to Homo sapiens gene names (unchecked): BAD, BMF, BIK, HRK, BID, BAX

Caption: Apoptosis signaling pathway and its control by phosphorylation. Phosphorylation events that promote apoptosis are highlighted in green while those that inhibit apoptosis are highlighted in red. Propagation of the apoptotic signal is denoted with an arrow. Inhibitory interactions are denoted with bar-headed lines (for example, t-Bid/BIM/PUMA inhibit the anti-apoptotic Bcl-2 proteins whereas the anti-apoptotic Bcl-2 proteins inhibit Bax/Bak activation). The dotted rectangles represent groups of Bcl-2 family members with differential binding partners (i.e., Noxa preferentially binds to A1 and Mcl-1, whereas Bad/Bik/Bmf/Hrk bind more strongly to Bcl-2/Bcl-w/Bcl-xL). See text for further details on the involved kinases and phosphatases.
Paper: THE IMPACT OF PHOSPHATASES ON PROLIFERATIVE AND SURVIVAL SIGNALING IN CANCER. Goutham Narla, et al. Cell Mol Life Sci. 2018 Aug;75(15):2695-2718. PMC6023766, Fig. 4
Pathway figure: Apoptosis signaling pathway and its control by phosphorylation
